Relations of Homo sapiens MSH5-SAPCD1 in Comparative Toxicogenomics Database, through Pathway Commons

MSH5-SAPCD1 is affected by acrylamide [PMID 32763439].